homomethionine N-monooxygenase
Rhea reaction RHEA:33291

Enzyme classification: EC 1.14.14.42, homomethionine N-monooxygenase
Equation: L-pentahomomethionine + 2 reduced [NADPH--hemoprotein reductase] + 2 O2 = (E)-8-(methylsulfanyl)octanal oxime + 2 oxidized [NADPH--hemoprotein reductase] + CO2 + 3 H2O + 2 H(+)
Left side:
- L-pentahomomethionine [L-pentahomomethionine zwitterion]: CHEBI:134635; formula C10H21NO2S, charge 0; SMILES CSCCCCCCC[C@H]([NH3+])C(=O)[O-]
- 2 x reduced [NADPH--hemoprotein reductase]: GENERIC:11964; reactive part FMNH2 (CHEBI:57618)
- 2 x O2 [dioxygen]: CHEBI:15379; formula O2, charge 0; SMILES O=O
Right side:
- (E)-8-(methylsulfanyl)octanal oxime: CHEBI:134684; formula C9H19NOS, charge 0; SMILES CSCCCCCCC/C=N/O
- CO2 [carbon dioxide]: CHEBI:16526; formula CO2, charge 0; SMILES O=C=O
- 2 x oxidized [NADPH--hemoprotein reductase]: GENERIC:11965; reactive part FMN (CHEBI:58210)
- 2 x H(+) [hydron]: CHEBI:15378; formula H, charge 1; SMILES [H+]
- 3 x H2O [water]: CHEBI:15377; formula H2O, charge 0; SMILES O
Reaction SMILES (left to right): CSCCCCCCC[C@H]([NH3+])C(=O)[O-].CC1=C(C)C=C2C(=C1)NC1=C(NC(=O)NC1=O)N2C[C@H](O)[C@H](O)[C@H](O)COP(=O)([O-])[O-].CC1=C(C)C=C2C(=C1)NC1=C(NC(=O)NC1=O)N2C[C@H](O)[C@H](O)[C@H](O)COP(=O)([O-])[O-].O=O.O=O>>CSCCCCCCC/C=N/O.CC1=C(C)C=C2C(=C1)/N=C1/C(=O)[N-]C(=O)N=C1N2C[C@H](O)[C@H](O)[C@H](O)COP(=O)([O-])[O-].CC1=C(C)C=C2C(=C1)/N=C1/C(=O)[N-]C(=O)N=C1N2C[C@H](O)[C@H](O)[C@H](O)COP(=O)([O-])[O-].O=C=O.[H]O[H].[H]O[H].[H]O[H].[H+].[H+]
Status: approved, chemically balanced.
Gene Ontology function: GO:0120526 homomethionine N-monooxygenase activity
Cross-references: MetaCyc RXNQT-4312; KEGG R08674
Comment: Multi-step reaction: RHEA:25735 + RHEA:25739 + RHEA:25743
Specific form of: an L-polyhomomethionine + 2 reduced [NADPH--hemoprotein reductase] + 2 O2 = an (E)-omega-(methylsulfanyl)-alkanal oxime + 2 oxidized [NADPH--hemoprotein reductase] + CO2 + 3 H2O + 2 H(+) (RHEA:51972)

Enzymes curated in Swiss-Prot (1 proteins, 1 organisms):
- Arabidopsis thaliana (Mouse-ear cress): CYP79F2, Hexahomomethionine N-hydroxylase (Q9FUY7; experimental)

Literature: PMID:12609033, PMID:11133994
